Possible Homo sapiens genes, matched automatically to the figure's text: LDHA, SSD, HIF1A, MRE11

Caption: Schematic illustration. Lactate induces MRE11 Lys673 lactylation resulting in radioresistance, while SSD upregulates HDAC5 via HIF1α pathway to remove lactyl groups, thereby sensitizing TNBC cells to radiotherapy
Paper: Saikosaponin D Mitigates Radioresistance in Triple-Negative Breast Cancer by Inducing MRE11 De-Lactylation via HIF1α/HDAC5 Pathway. Jingyi Li, et al. Theranostics. 2025;15(17). PMC12439262, F8
Pathway figure: Schematic illustration
